SAMHD1 (SAM domain and HD domain 1)
Signalling relations curated in SPIKE. Organism: Homo sapiens.

- Interacts with: PHLDA3 (Y2H) [PMID 17145710]